MNXR99787: reaction in the MetaNetX namespace

Reaction: 2 UDP + L2n2cdl4fn4m2masn = 2 UDP-alpha-D-galactose + N2cdl4fn4m2masn
Not balanced or not checked.

The same reaction in each source database:
- BiGG G14N16g: 2 H+ + 2 UDP C9H11N2O12P2 + L2n2cdl4fn4m2masn[g] = 2 UDPgalactose + N2cdl4fn4m2masn[g]
